MNXR133182: chitin deacetylase

Reaction: beta-1,4-Di-(N-acetyl-D-glucosaminyl)-D-glucosamine + acetate = beta-1,4-Tri-(N-acetyl-D-glucosamine) + H2O
Not balanced or not checked.
EC numbers: 3.5.1.41 (chitin deacetylase)

The same reaction in each source database:
- SABIO-RK 7092: H2O + beta-1,4-Tri-(N-acetyl-D-glucosamine) = Acetate + beta-1,4-Di-(N-acetyl-D-glucosaminyl)-D-glucosamine
